Monoglucosyl-1,2 diisohexadecanoylglycerol (cpd15745) in ModelSEED biochemistry

formula C41H78O10, charge 0, mass 730.0

Formed in:
- UDP-glucose + 1,2-Diisohexadecanoyl-sn-glycerol <=> UDP + H+ + Monoglucosyl-1,2 diisohexadecanoylglycerol (rxn10288)
Consumed in:
- 0.01816 phosphatidylethanolamine ditetradecanoyl + 0.07327 phosphatidylethanolamine dihexadecanoyl + 0.02483 phosphatidylethanolamine dioctadecanoyl + 0.005699 Phosphatidylglycerol ditetradecanoyl + 0.02308 Phosphatidylglycerol dihexadecanoyl + 0.007846 Phosphatidylglycerol dioctadecanoyl + 0.05369 Diisoheptadecanoylphosphatidylethanolamine + 0.1262 Dianteisoheptadecanoylphosphatidylethanolamine + 0.008684 Diisotetradecanoylphosphatidylethanolamine + 0.1459 Diisopentadecanoylphosphatidylethanolamine + 0.2473 Dianteisopentadecanoylphosphatidylethanolamine + 0.0341 Diisohexadecanoylphosphatidylethanolamine + 0.008709 Triglucosyl-1,2 dipalmitoylglycerol + 0.002095 Triglucosyl-1,2 dimyristoylglycerol + 0.003029 Triglucosyl-1,2 distearoylglycerol + 0.006468 Triglucosyl-1,2 diisoheptadecanoylglycerol + 0.0152 Triglucosyl-1,2 dianteisoheptadecanoylglycerol + 0.001002 Triglucosyl-1,2 diisotetradecanoylglycerol + 0.0171 Triglucosyl-1,2 diisopentadecanoylglycerol + 0.02897 Triglucosyl-1,2 dianteisopentadecanoylglycerol + 0.004053 Triglucosyl-1,2 diisohexadecanoylglycerol + 0.01694 Diisoheptadecanoylphosphatidylglycerol + 0.03982 Dianteisoheptadecanoylphosphatidylglycerol + 0.002726 Diisotetradecanoylphosphatidylglycerol + 0.04589 Diisopentadecanoylphosphatidylglycerol + 0.07776 Dianteisopentadecanoylphosphatidylglycerol + 0.01074 Diisohexadecanoylphosphatidylglycerol + 0.01447 Diglucosyl-1,2 dipalmitoylglycerol + 0.003517 Diglucosyl-1,2 dimyristoylglycerol + 0.004989 Diglucosyl-1,2 distearoylglycerol + 0.0107 Diglucosyl-1,2 diisoheptadecanoylglycerol + 0.02515 Diglucosyl-1,2 dianteisoheptadecanoylglycerol + 0.001682 Diglucosyl-1,2 diisotetradecanoylglycerol + 0.02855 Diglucosyl-1,2 diisopentadecanoylglycerol + 0.04838 Diglucosyl-1,2 dianteisopentadecanoylglycerol + 0.006735 Diglucosyl-1,2 diisohexadecanoylglycerol + 0.01119 Monoglucosyl-1,2 dipalmitoylglycerol + 0.00276 Monoglucosyl-1,2 dimyristoylglycerol + 0.003807 Monoglucosyl-1,2 distearoylglycerol + 0.008216 Monoglucosyl-1,2 diisoheptadecanoylglycerol + 0.01931 Monoglucosyl-1,2 dianteisoheptadecanoylglycerol + 0.00132 Monoglucosyl-1,2 diisotetradecanoylglycerol + 0.02224 Monoglucosyl-1,2 diisopentadecanoylglycerol + 0.03768 Monoglucosyl-1,2 dianteisopentadecanoylglycerol + 0.005208 Monoglucosyl-1,2 diisohexadecanoylglycerol + 0.002845 Palmitoyllysylphophatidylglycerol + 0.0006934 Myristoyllysylphophatidylglycerol + 0.0009777 Stearoyllysylphophatidylglycerol + 0.0021 Isoheptadecanoyllysylphophatidylglycerol + 0.004935 Anteisoheptadecanoyllysylphophatidylglycerol + 0.0003316 Isotetradecanoyllysylphophatidylglycerol + 0.005621 Isopentadecanoyllysylphophatidylglycerol + 0.009523 Anteisopentadecanoyllysylphophatidylglycerol + 0.001324 Isohexadecanoyllysylphophatidylglycerol + 0.0005977 Palmitoylcardiolipin (B. subtilis) + 0.0001484 Myristoylcardiolipin (B. subtilis) + 0.0002022 Stearoylcardiolipin (B. subtilis) + 0.0004375 Isoheptadecanoylcardiolipin (B. subtilis) + 0.001028 Anteisoheptadecanoylcardiolipin (B. subtilis) + 0.001192 Isopentadecanoylcardiolipin (B. subtilis) + 0.002019 Anteisopentadecanoylcardiolipin (B. subtilis) + 0.0002781 Isohexadecanoylcardiolipin (B. subtilis) <=> Lipid composition of B. subtilis (rxn10201)
- UDP-glucose + Monoglucosyl-1,2 diisohexadecanoylglycerol <=> UDP + H+ + Diglucosyl-1,2 diisohexadecanoylglycerol (rxn10279)
- 0.0115188 Phosphatidylglycerol ditetradecanoyl + 0.0466491 Phosphatidylglycerol dihexadecanoyl + 0.0158583 Phosphatidylglycerol dioctadecanoyl + 0.0176025 Triglucosyl-1,2 dipalmitoylglycerol + 0.00423439 Triglucosyl-1,2 dimyristoylglycerol + 0.00612218 Triglucosyl-1,2 distearoylglycerol + 0.0130731 Triglucosyl-1,2 diisoheptadecanoylglycerol + 0.0307221 Triglucosyl-1,2 dianteisoheptadecanoylglycerol + 0.00202523 Triglucosyl-1,2 diisotetradecanoylglycerol + 0.0345623 Triglucosyl-1,2 diisopentadecanoylglycerol + 0.0585539 Triglucosyl-1,2 dianteisopentadecanoylglycerol + 0.00819188 Triglucosyl-1,2 diisohexadecanoylglycerol + 0.0342389 Diisoheptadecanoylphosphatidylglycerol + 0.0804838 Dianteisoheptadecanoylphosphatidylglycerol + 0.00550976 Diisotetradecanoylphosphatidylglycerol + 0.0927524 Diisopentadecanoylphosphatidylglycerol + 0.157168 Dianteisopentadecanoylphosphatidylglycerol + 0.0217076 Diisohexadecanoylphosphatidylglycerol + 0.0292466 Diglucosyl-1,2 dipalmitoylglycerol + 0.00710852 Diglucosyl-1,2 dimyristoylglycerol + 0.0100837 Diglucosyl-1,2 distearoylglycerol + 0.0216267 Diglucosyl-1,2 diisoheptadecanoylglycerol + 0.0508329 Diglucosyl-1,2 dianteisoheptadecanoylglycerol + 0.00339964 Diglucosyl-1,2 diisotetradecanoylglycerol + 0.057705 Diglucosyl-1,2 diisopentadecanoylglycerol + 0.0977851 Diglucosyl-1,2 dianteisopentadecanoylglycerol + 0.0136127 Diglucosyl-1,2 diisohexadecanoylglycerol + 0.0226171 Monoglucosyl-1,2 dipalmitoylglycerol + 0.00557848 Monoglucosyl-1,2 dimyristoylglycerol + 0.00769467 Monoglucosyl-1,2 distearoylglycerol + 0.0166061 Monoglucosyl-1,2 diisoheptadecanoylglycerol + 0.0390292 Monoglucosyl-1,2 dianteisoheptadecanoylglycerol + 0.00266797 Monoglucosyl-1,2 diisotetradecanoylglycerol + 0.0449513 Monoglucosyl-1,2 diisopentadecanoylglycerol + 0.0761584 Monoglucosyl-1,2 dianteisopentadecanoylglycerol + 0.0105264 Monoglucosyl-1,2 diisohexadecanoylglycerol + 0.00575028 Palmitoyllysylphophatidylglycerol + 0.00140149 Myristoyllysylphophatidylglycerol + 0.00197612 Stearoyllysylphophatidylglycerol + 0.0042445 Isoheptadecanoyllysylphophatidylglycerol + 0.00997457 Anteisoheptadecanoyllysylphophatidylglycerol + 0.000670226 Isotetradecanoyllysylphophatidylglycerol + 0.0113611 Isopentadecanoyllysylphophatidylglycerol + 0.0192478 Anteisopentadecanoyllysylphophatidylglycerol + 0.00267606 Isohexadecanoyllysylphophatidylglycerol + 0.00120806 Palmitoylcardiolipin (B. subtilis) + 0.000299945 Myristoylcardiolipin (B. subtilis) + 0.000408685 Stearoylcardiolipin (B. subtilis) + 0.00088427 Isoheptadecanoylcardiolipin (B. subtilis) + 0.00207778 Anteisoheptadecanoylcardiolipin (B. subtilis) + 0.00240926 Isopentadecanoylcardiolipin (B. subtilis) + 0.00408078 Anteisopentadecanoylcardiolipin (B. subtilis) + 0.000562093 Isohexadecanoylcardiolipin (B. subtilis) <=> Lipid composition of B. subtilis (rxn13568)